3-Butyn-1-al + PQQ + H2O <=> 3-Butynoate + PQQH2
KEGG reaction R05120

## Equation
3-Butyn-1-al + PQQ + H2O <=> 3-Butynoate + PQQH2

## Compounds
H2O (C00001, H2O)
PQQ (C00113, C14H6N2O8)
PQQH2 (C01359, C14H8N2O8)
3-Butynoate (C06144, C4H4O2)
3-Butyn-1-al (C06145, C4H4O)

## Substrate-product pairs
3-Butynoate / 3-Butyn-1-al (RC00080)

## Pathways
Butanoate metabolism (map00650)
